EC 1.14.13.194: phylloquinone omega-hydroxylase (BRENDA)
Class: Oxidoreductases > Acting on paired donors, with incorporation or reduction of molecular oxygen > With NADH or NADPH as one donor, and incorporation of one atom of oxygen into the other donor
transferred to EC 1.14.14.78